Mars2 (MGI:MGI:2444136)
GO-CAM causal activity model. Organism: Mus musculus.

Other statements:
- Mars2 (located in mitochondrion) [PMID 18614015]